BotRMT3, C-methyltransferase (MITE MITE0000047; uniprot K4MHG1, genpept AFV25488.1)

Organism: Streptomyces sp. BC16019
Cluster: bottromycin A2 (MIBiG BGC0000469)
Cofactors: SAM, FeS

Reaction 1: methylation. Bottromycin-precursor acting rSAM methyltransferase from Streptomyces sp. BC16019;C-methylation of Pro2 of bottromycin A2.
  CSCC[C@H](NC(=O)[C@H](CS)NC(=O)[C@H](CC(=O)O)NC(=O)[C@H](Cc1ccccc1)NC(=O)[C@@H](NC(=O)[C@@H](NC(=O)[C@@H](NC(=O)[C@@H]1CCCN1C(=O)CN)C(C)C)C(C)C)C(C)C)C(=O)O => CSCC[C@H](NC(=O)[C@H](CS)NC(=O)[C@H](CC(=O)O)NC(=O)[C@H](Cc1ccccc1)NC(=O)[C@@H](NC(=O)[C@@H](NC(=O)[C@@H](NC(=O)[C@@H]1[C@@H](C)CCN1C(=O)CN)C(C)C)C(C)C)C(C)C)C(=O)O (Bottromycin A2-precursor peptide with cleaved N-terminal Met, first 10 AAs.) [intermediate]
  reaction SMARTS: [#6:1]-[#16:2]-[#6:3]-[#6:4]/[#6@@:5](-[#6:64]=[#8:65])-[#7:6]-[#6:7](\[#6@@:9](-[#7:12]-[#6:13](/[#6@@:15](-[#7:20]-[#6:21](/[#6@@:23](-[#7:31]-[#6:32](/[#6@:34](-[#6:61](-[#6:63])-[#6:62])-[#7:35]-[#6:36](\[#6@:38](-[#6:58](-[#6:60])-[#6:59])-[#7:39]-[#6:40](/[#6@:42](-[#6:55](-[#6:57])-[#6:56])-[#7:43]-[#6:44](/[#6@:46]1-[#7:50](-[#6:51](-[#6:53]-[#7:54])=[#8:52])-[#6:49]-[#6:48]-[#6:47]-1)=[#8:45])=[#8:41])=[#8:37])=[#8:33])-[#6:24]-[#6:25]1:[#6:30]:[#6:29]:[#6:28]:[#6:27]:[#6:26]:1)=[#8:22])-[#6:16]-[#6:17](-[#8:19])=[#8:18])=[#8:14])-[#6:10]-[#16:11])=[#8:8]>>[#6:1]-[#16:2]-[#6:3]-[#6:4]/[#6@@:5](-[#6:64]=[#8:65])-[#7:6]-[#6:7](\[#6@@:9](-[#7:12]-[#6:13](/[#6@@:15](-[#7:20]-[#6:21](/[#6@@:23](-[#7:31]-[#6:32](/[#6@:34](-[#6:61](-[#6:63])-[#6:62])-[#7:35]-[#6:36](\[#6@:38](-[#6:58](-[#6:59])-[#6:60])-[#7:39]-[#6:40](/[#6@:42](-[#6:55](-[#6:56])-[#6:57])-[#7:43]-[#6:44](/[#6@:46]1-[#7:50](-[#6:51](-[#6:53]-[#7:54])=[#8:52])-[#6:49]-[#6:48]-[#6@@:47]-1/[#6])=[#8:45])=[#8:41])=[#8:37])=[#8:33])-[#6:24]-[#6:25]1:[#6:30]:[#6:29]:[#6:28]:[#6:27]:[#6:26]:1)=[#8:22])-[#6:16]-[#6:17](=[#8:18])-[#8:19])=[#8:14])-[#6:10]-[#16:11])=[#8:8]
  evidence: Knock-out studies; doi:10.1039/d0np00097c

References: doi:10.1039/C2SC21190D, doi:10.1039/d0np00097c, doi:10.1016/j.chembiol.2012.08.013